Xenobiotic degradation in Rhodococcus jostii (strain RHA1)

Class: Xenobiotic degradation

Member: 3-hydroxybenzoate 6-hydroxylase, gene RHA1_ro01869, UniProt Q0SFK6, EC 1.14.13.24, 1.6.3.3
  3-hydroxybenzoate + NADH + O2 + H(+) => 2,5-dihydroxybenzoate + NAD(+) + H2O [RHEA:22692] PMID:22207056, PMID:23864660, PMID:24129570, PMID:26709612, PMID:28670303
  2,3-dihydroxybenzoate + NADH + O2 + H(+) => 2,3,6-trihydroxybenzoate + NAD(+) + H2O [RHEA:89063] PMID:22207056
  3,5-dihydroxybenzoate + NADH + O2 + H(+) => 2,3,5-trihydroxybenzoate + NAD(+) + H2O [RHEA:89067] PMID:22207056
  NADH + O2 + H(+) => H2O2 + NAD(+) [RHEA:11264] PMID:22207056, PMID:28670303
  Cofactors: FAD
  Regulation: Strongly inhibited by chloride ions (PubMed:22207056, PubMed:23864660). NADH oxidase activity is strongly activated by gentisate (PubMed:22207056, PubMed:28670303).
  Evidence for the pathway: by similarity
